MNXR190929: D-Lysine:pyruvate aminotransferase

Reaction: D-alanine (MNXM1105731) + 6-amino-2-oxohexanoate (MNXM916) = D-lysine (MNXM1364269) + pyruvate (MNXM23)
Mass and charge balanced.
Compounds:
- D-alanine (MNXM1105731; chebi:57416), C3H7NO2, charge 0, SMILES C[C@@H]([NH3+])C(=O)[O-]
- 6-amino-2-oxohexanoate (MNXM916; chebi:58183), C6H11NO3, charge 0, SMILES [NH3+]CCCCC(=O)C(=O)[O-]
- D-lysine (MNXM1364269; chebi:32557), C6H15N2O2, charge 1, SMILES [NH3+]CCCC[C@@H]([NH3+])C(=O)[O-]
- pyruvate (MNXM23; chebi:15361), C3H3O3, charge -1, SMILES CC(=O)C(=O)[O-]

The same reaction in each source database:
- ModelSEED rxn12744 (D-Lysine:pyruvate aminotransferase; DLYSPYRAT): Pyruvate + D-Lysine = D-Alanine + 2-Oxo-6-aminocaproate
